igfbp3 (ZFIN:ZDB-GENE-040412-1)
Organism: Danio rerio
Type: Gene Ontology causal activity model

Annotated activities:
- igfbp3 has insulin-like growth factor I binding [direct assay: PMID 21558420]
- igfbp3 has insulin-like growth factor II binding [direct assay: PMID 21558420]
- igfbp3 has insulin-like growth factor binding [sequence similarity: PMID 14605935]
- igfbp3 acts causally upstream of or within pharyngeal system development [mutant phenotype: PMID 21558420]
- igfbp3 acts causally upstream of or within skeletal system development [mutant phenotype: PMID 15550380]
- igfbp3 acts causally upstream of or within otic vesicle formation [mutant phenotype: PMID 15550380]
- igfbp3 acts causally upstream of or within negative regulation of BMP signaling pathway [genetic interaction: PMID 21558420]
- igfbp3 acts causally upstream of or within inner ear morphogenesis [mutant phenotype: PMID 15550380]
- igfbp3 acts causally upstream of or within insulin-like growth factor receptor signaling pathway [expression pattern: PMID 14605935]
Other statements:
- igfbp3 (located in nucleus) [direct assay: PMID 21558420]
- igfbp3 (part of insulin-like growth factor binding protein complex) [sequence similarity: PMID 14605935]